Nitroprusside
Ovis aries, Comparative Toxicogenomics Database, MeSH D009599

Effects on cell and tissue processes:
- Nitroprusside results in decreased regulation of blood pressure, in Aorta (PMID 2297835)
- Nitroprusside results in decreased regulation of blood pressure, in Heart Atria (PMID 2297835)
- Nitroprusside results in increased regulation of heart rate, in Heart (PMID 2297835)
- Nitroprusside results in increased vasodilation, in Blood Vessels (PMID 2297835)
